Reaction: H+ + NADPH + 2-Oxoglutarate <-> NADP+ + 2-Hydroxyglutarate (SABIO-RK)
MetaNetX Reaction: MNXR169840
Rhea Reaction: 52311

Homo sapiens: isocitrate dehydrogenase (NADP+) (EC 1.1.1.42), IDH1 (O75874). Source: Cancer-associated metabolite 2-hydroxyglutarate accumulates in acute myelogenous leukemia with isocitrate dehydrogenase 1 and 2 mutations (PMID 20142433).
  - 2-Oxoglutarate + NADPH + H+ => 2-Hydroxyglutarate + NADP+; cofactor Mg2+
  - 2-Oxoglutarate + H+ + NADPH => 2-Hydroxyglutarate + NADP+; cofactor Mg2+; recombinant; pH 7.5; kcat 7 s^-1, concentration(Mg2+) 0.01 M
Homo sapiens: isocitrate dehydrogenase (NADP+) (EC 1.1.1.42), IDH1 (O75874). Source: Single arginine mutation in two yeast isocitrate dehydrogenases: biochemical characterization and functional implication (PMID 25502799).
  - H+ + NADPH + 2-Oxoglutarate => NADP+ + 2-Hydroxyglutarate; cofactor Mg2+
  values for mutant IDH1 R132H His6-tagged, pH 8.0, 25.0 °C: Km(2-Oxoglutarate) 0.0001567 M, Km(NADPH) 6.7e-06 M, kcat(2-Oxoglutarate) 0.24 s^-1, kcat(NADPH) 0.24 s^-1, kcat/Km(2-Oxoglutarate) 2000 M^-1 s^-1
Mycobacterium tuberculosis: isocitrate dehydrogenase (NADP+) (EC 1.1.1.42).
  - H+ + NADPH + 2-Oxoglutarate => NADP+ + 2-Hydroxyglutarate; rate law Michaelis-Menten; recombinant; pH 7.5, 23 °C; concentration(2-Oxoglutarate) 0.001 to 0.05 M, Km(2-Oxoglutarate) 0.0083 ± 0.0012 M, kcat 0.12 ± 0.02 s^-1, concentration(NADPH) 0.0001 M, concentration(unknown compound) 5e-07 M
  - NADPH + H+ + 2-Oxoglutarate => 2-Hydroxyglutarate + NADP+; rate law Michaelis-Menten; recombinant; pH 7.5, 22 °C; concentration(NADPH) 1e-06 to 5e-05 M, concentration(2-Oxoglutarate) 0.04 M, Km(NADPH) 9e-07 to 2.3e-06 ± 1e-06 M, concentration(unknown compound) 5e-07 M, kcat 0.1 to 0.17 ± 0.02 s^-1
Saccharomyces cerevisiae: isocitrate dehydrogenase (NADP+) (EC 1.1.1.42), IDP1 (P21954). Source: Single arginine mutation in two yeast isocitrate dehydrogenases: biochemical characterization and functional implication (PMID 25502799).
  - 2-Oxoglutarate + NADPH + H+ => 2-Hydroxyglutarate + NADP+; cofactor Mg2+
  values for mutant IDH1 R148H His6-tagged, pH 8.0, 25.0 °C: Km(2-Oxoglutarate) 3e-05 M, Km(NADPH) 5.9e-06 M, kcat(2-Oxoglutarate) 0.34 s^-1, kcat(NADPH) 0.34 s^-1, kcat/Km(2-Oxoglutarate) 1.1e+04 M^-1 s^-1
Yarrowia lipolytica: isocitrate dehydrogenase (NADP+) (EC 1.1.1.42), YALI0_F04095g (Q6C2Y4). Source: Single arginine mutation in two yeast isocitrate dehydrogenases: biochemical characterization and functional implication (PMID 25502799).
  - H+ + NADPH + 2-Oxoglutarate => NADP+ + 2-Hydroxyglutarate; cofactor Mg2+
  values for mutant IDH1 R141H His6-tagged, pH 8.0, 25.0 °C: Km(NADPH) 3.2e-06 M, Km(2-Oxoglutarate) 4.73e-05 M, kcat(NADPH) 0.43 s^-1, kcat(2-Oxoglutarate) 0.43 s^-1, kcat/Km(2-Oxoglutarate) 9000 M^-1 s^-1